An enzyme

[Reaction]
  glycine + H2O + 2 ferricytochrome c = glyoxylate + NH3 + 2 ferrocytochrome c + 2 H+

[Reactions in KEGG]
  Glycine + H2O + 2 Ferricytochrome c <=> Glyoxylate + Ammonia + 2 Ferrocytochrome c + 2 H+ (R00364)

[Substrates]
  glycine; H2O; ferricytochrome c

[Products]
  glyoxylate; NH3; ferrocytochrome c; H+

[Pathways]
  Glycine, serine and threonine metabolism (map00260)
  Metabolic pathways (map01100)

The enzyme described above: glycine dehydrogenase (cytochrome)
EC 1.4.2.1
Class: Oxidoreductases > Acting on the CH-NH2 group of donors > With a cytochrome as acceptor
Systematic name: glycine:ferricytochrome-c oxidoreductase (deaminating)
Also called: glycine---cytochrome c reductase

[History]
  EC 1.4.2.1 created 1976

[References]
  Sanders HK et al. Glycine-cytochrome c reductase from Nitrobacter agilis. J Biol Chem 247:2015-25 (1972) PMID:5016640
